Hydroperoxyeicosatetraenoates

SwissLipids class SLM:000501320.
Parent class: Eicosanoid derivatives
Formula: C20H31O4
ChEBI: CHEBI:59720
Lipid structures in the class: 17